ARHGDIA: pathway-derived functional interactions
Reactome functional interaction network. Organism: Homo sapiens.

ARHGDIA inhibits (-) [inhibition, same complex, shared input] CDC42, RAC1.
ARHGDIA inhibits (-) and is acted on by [activation, inhibition] MCF2.
ARHGDIA is acted on by [activation] PAK1, PRKCA.
ARHGDIA is acted on by [expression control] BCL3, MYC.
ARHGDIA is functionally linked, without direction, to [same complex, shared input] LINGO1, MAG, NGF, NGFR, OMG, RAC2, RHOA, RHOC, RHOG, RHOH, RTN4, RTN4R.